MNXR108253: toluene,NADPH:oxogen oxidoreductase (3-hydroxylating)

Reaction: H(+) (MNXM1) + O2 (MNXM735438) + NADPH (MNXM738702) + toluene (MNXM889) = 3-methylphenol (MNXM2330) + NADP(+) (MNXM5) + H2O (WATER)
Mass and charge balanced.
Compounds:
- H(+) (MNXM1; mnx:PROTON), H, charge 1, SMILES [H+]
- O2 (MNXM735438; chebi:15379), O2, charge 0, SMILES O=O
- NADPH (MNXM738702; chebi:57783), C21H26N7O17P3, charge -4, SMILES NC(=O)C1=CN([C@@H]2O[C@H](COP(=O)([O-])OP(=O)([O-])OC[C@H]3O[C@@H](N4C=NC5=C4N=CN=C5N)[C@H](OP(=O)([O-])[O-])[C@@H]3O)[C@@H](O)[C@H]2O)C=CC1
- toluene (MNXM889; chebi:17578), C7H8, charge 0, SMILES CC1=CC=CC=C1
- 3-methylphenol (MNXM2330; chebi:17231), C7H8O, charge 0, SMILES CC1=CC(O)=CC=C1
- NADP(+) (MNXM5; chebi:58349), C21H25N7O17P3, charge -3, SMILES NC(=O)C1=CC=C[N+]([C@@H]2O[C@H](COP(=O)([O-])OP(=O)([O-])OC[C@H]3O[C@@H](N4C=NC5=C4N=CN=C5N)[C@H](OP(=O)([O-])[O-])[C@@H]3O)[C@@H](O)[C@H]2O)=C1
- H2O (WATER; mnx:WATER), H2O, charge 0, SMILES [H]O[H]
EC numbers: 1.14.13.-

The same reaction in each source database:
- KEGG R03562 (toluene,NADPH:oxogen oxidoreductase (3-hydroxylating)): Toluene + Oxygen + NADPH + H+ <=> 3-Cresol + NADP+ + H2O
- ModelSEED rxn02541 (Toluene,NADPH:oxogen oxidoreductase (3-hydroxylating); R03562): NADPH + O2 + H+ + Toluol = H2O + NADP + m-Cresol
